RHEA:19605: chlorophyllase

Enzyme classification: EC 3.1.1.14, chlorophyllase
Equation: a chlorophyll + H2O = a chlorophyllide + phytol + H(+)
Left side:
- a chlorophyll [chlorophyll(1−)]: CHEBI:139291; formula C49H57MgN4O5R4, charge -1; SMILES *C1=C(*)C2=[N+]3C1=Cc1c(*)c(*)c4n1[Mg-2]31n3c(c(C)c5c3=C(C3=[N+]1C(=C4)[C@@H](C)[C@@H]3CCC(=O)OC/C=C(\C)CCC[C@H](C)CCC[C@H](C)CCCC(C)C)[C-](C(=O)OC)C5=O)=C2
- H2O [water]: CHEBI:15377; formula H2O, charge 0; SMILES O
Right side:
- a chlorophyllide [chlorophyllide(2−)]: CHEBI:139292; formula C29H18MgN4O5R4, charge -2; SMILES *C1=C(*)C2=[N+]3C1=Cc1c(*)c(*)c4n1[Mg-2]31n3c(c(C)c5c3=C(C3=[N+]1C(=C4)[C@@H](C)[C@@H]3CCC(=O)[O-])[C-](C(=O)OC)C5=O)=C2
- phytol: CHEBI:17327; formula C20H40O, charge 0; SMILES C/C(=C\CO)CCC[C@H](C)CCC[C@H](C)CCCC(C)C
- H(+) [hydron]: CHEBI:15378; formula H, charge 1; SMILES [H+]
Reaction SMILES (left to right): *C1=C(*)/C2=C/C3=C(*)C(*)=C4/C=C5/[C@@H](C)[C@H](CCC(=O)OC/C=C(\C)CCC[C@H](C)CCC[C@H](C)CCCC(C)C)C6=[N+]5[Mg-2]5(N34)N3C4=C6[C-](C(=O)OC)C(=O)/C4=C(C)/C3=C/C1=[N+]25.[H]O[H]>>*C1=C(*)/C2=C/C3=C(*)C(*)=C4/C=C5/[C@@H](C)[C@H](CCC(=O)[O-])C6=[N+]5[Mg-2]5(N34)N3C4=C6[C-](C(=O)OC)C(=O)/C4=C(C)/C3=C/C1=[N+]25.C/C(=C\CO)CCC[C@H](C)CCC[C@H](C)CCCC(C)C.[H+]
Status: approved, chemically balanced.
Gene Ontology function: GO:0047746 chlorophyllase activity
Cross-references: MetaCyc CHLOROPHYLLASE-RXN
General form of 1 reaction(s):
- chlorophyll a + H2O = phytol + chlorophyllide a + H(+) (RHEA:38011)

Enzymes curated in Swiss-Prot (7 proteins, 4 organisms):
- Arabidopsis thaliana (Mouse-ear cress): CLH1, Chlorophyllase-1 (O22527; physiological direction left-to-right; experimental; PMID:10611389); CLH2, Chlorophyllase-2 (Q9M7I7; physiological direction left-to-right; experimental; PMID:10611389)
- Chenopodium album (Fat hen): Chlorophyllase type 1 (P59677); Chlorophyllase type 2 (P59678); CACLH, Chlorophyllase type 0 (Q9LE89; physiological direction left-to-right; experimental; PMID:12552153)
- Citrus sinensis (Sweet orange) (Citrus aurantium var. sinensis): CHLASE1, Chlorophyllase-1, chloroplastic (Q9MV14)
- Citrus unshiu (Satsuma mandarin) (Citrus nobilis var. unshiu): Chlorophyllase-1, chloroplastic (Q94LX1)

Literature: PMID:16669755, PMID:13715233, PMID:13756631, PMID:10611389, PMID:16610227
